Relations of Homo sapiens MKRN2 in Comparative Toxicogenomics Database, through Pathway Commons

MKRN2 is affected by Aflatoxin B2 alpha [PMID 30157460]; Arsenic Trioxide [PMID 20458559]; aflatoxin B1 [PMID 27153756, 30157460]; all-trans-retinoic acid [PMID 33167477]; benzo[a]pyrene [PMID 30157460]; benzo[e]pyrene [PMID 30157460]; cobalt dichloride [PMID 19376846]; copper(II) sulfate [PMID 19549813]; methapyrilene [PMID 30157460]; methotrexate [PMID 24449571]; phenobarbital [PMID 19159669]; ribonucleotide; sunitinib [PMID 31533062]; urethane [PMID 28818685]; valproic acid [PMID 17963808, 25979313].